D-galactose 6-phosphate degradation in Staphylococcus aureus (strain USA300)

Class: Carbohydrate metabolism

Sub-pathway: D-tagatose 6-phosphate from D-galactose 6-phosphate
Step 1 of 1: Galactose-6-phosphate isomerase subunit LacA, gene lacA (SAUSA300_2155), UniProt Q2FET7, EC 5.3.1.26
  aldehydo-D-galactose 6-phosphate = keto-D-tagatose 6-phosphate [RHEA:13033]
  Evidence for the pathway: by sequence model
Step 1 of 1: Galactose-6-phosphate isomerase subunit LacB, gene lacB (SAUSA300_2154), UniProt Q2FET8, EC 5.3.1.26
  aldehydo-D-galactose 6-phosphate = keto-D-tagatose 6-phosphate [RHEA:13033]
  Evidence for the pathway: by sequence model
